Type: small molecule
Organism: Homo sapiens

Targets:
- [this small molecule] up-regulates the quantity of arachidonoyl-CoA (small molecule) as its precursor. PMID 15189125

Regulator: long-chain fatty acyl-CoA(4-)
Identifier: CHEBI:83139